Multifaceted roles of the small EV proteome in NP cell and tissue homeostasis
Proteomic profiling of small extracellular vesicles from bovine nucleus pulposus cells. Ankita Samanta, et al. PLoS One. 2025;20(5). PMC12121814, F10

NP small EV protein cargo and membrane constituents are involved in key metabolic pathways, including glycolysis, gluconeogenesis, Krebs cycle and PPP. They are crucial for energy production and to maintain the cellular redox balance. NP small EVs with the aid of the 20S proteasome, ensure protein quality control and reduced inflammation in a recipient cell. NP small EVs modulate signaling through EPH receptors, impacting cellular communication and tissue organization. Additionally, NP small EV interact with the complement system, influencing the classical, alternative, and lectin pathways involved in immune responses and inflammation. The PI3K/AKT/RAS signaling pathway is axis is impacted by the NP small EV proteome, which could promote ECM synthesis, cell growth and proliferation. Together, these processes underscore the essential role of the NP small EV proteome in sustaining NP cell function and NP niche homeostasis. ECM: Extracellular matrix; EPH: Ephrin receptor, ER: endoplasmic reticulum, ERK: extracellular signal-regulated kinase, MEK: mitogen-activated protein kinase, NP: nucleus pulposus, PDK1: phosphoinositide-dependent protein kinase 1, PPP: pentose phosphate pathway, PI3K/AKT: phosphoinositide 3-kinase/protein kinase B, RAF: rapidly accelerated fibrosarcoma, RHEB: RAS homolog enriched in brain, mTORC1: mammalian target of rapamycin complex 1, small EV: small extracellular vesicles, TSC1/2: tuberous sclerosis proteins 1 and 2. This illustration was created on Biorender. (www.biorender.com/)

Candidate Homo sapiens genes, from OCR of the figure and alias matching: TKT, ALDOA, ALDOC, LDHB
